SH2D5
Organism: Homo sapiens
Identifier: Q6ZV89
Protein name: SH2 domain-containing protein 5

Regulation collected from pathway and interaction resources:
- Small molecules without a cited paper, each acts on SH2D5: 60750 [CancerDrugsDB]
- Binding partners, no direction known: ERBB2 [DOMINO, SPIKE; PMID 16273093]

Intercellular roles and location: intracellular